Organism: Homo sapiens

Regulation collected from pathway and interaction resources:
1. Signalling regulators without a cited paper, each acts on [this gene product]: CHEK1 [HPRD, PhosphoSite, iPTMnet]
2. Signalling regulators without a cited paper, each activates [this gene product]: EIF5B, EIF6 [Wang]
3. MYC (Myc proto-oncogene protein) induces transcription of [this gene product] [DoRothEA-A, HTRI, HTRIdb, RegNetwork, TFactS, TRED, DoRothEA confidence A; PMID 11085504, 12695333]
4. Phosphorylation at Ser12 by CHEK1 [HPRD, PhosphoSite]
5. Phosphorylation at Thr56 by CHEK1 [PhosphoSite]
6. Binding partners, no direction known: RPL10 [HINT, Wang; PMID 26496610, 35271311]; RPL22 [HINT, Wang; PMID 23636399, 35271311]; RPL23A [HINT, Wang; PMID 23636399, 35271311]; RPL31 [HINT, Wang; PMID 33961781, 35271311]; RPL34 [HINT, Wang; PMID 25901680, 27665925, 29143818, 31080011, 31160784, 32268098, 32601485, 32669547, 32680882, 32687489, 33009412, 33479117, 35271311, 35674491, 36259929, 36909531, 37020024, 37410842, 37491604, 37992713, 38227611, 38383785, 38383789]; RPLP0 [HINT, Wang; PMID 33961781, 35271311]; RPS11 [HINT, Wang; PMID 23636399, 25901680, 25957688, 27665925, 29143818, 31080011, 31160784, 32268098, 32680882, 32687489, 33009412, 35271311, 36259929, 37020024, 37992713, 38227611]; RPS13 [HINT, Wang; PMID 31160784, 32268098, 33961781]; RPS14 [HINT, Wang; PMID 33961781, 35271311]; RPS16 [HINT, Wang; PMID 33961781, 35271311]; RPS19 [HINT, Wang; PMID 33961781, 35271311]; RPS2 [HINT, Wang; PMID 33961781, 35271311]; RPS24 [HINT, Wang; PMID 33961781, 35271311]; RPS28 [HINT, Wang; PMID 33961781, 35271311]; RPS3A [HINT, Wang; PMID 33961781, 35271311]; RPS5 [HINT, Wang; PMID 33961781, 35271311]; RPS6 [HINT, Wang; PMID 33961781, 35271311]; RPS7 [HINT, Wang; PMID 23636399, 25901680, 27665925, 29143818, 31080011, 31160784, 32268098, 32680882, 33009412, 35271311, 36259929, 37020024, 37992713, 38227611]; RPS8 [HINT, Wang; PMID 33961781, 35271311]

Intercellular roles and location: intracellular

Target: RPL19
Identifier: P84098
Protein name: Large ribosomal subunit protein eL19